Flavin biosynthesis
Source: PANTHER, through Pathway Commons. Organism: Homo sapiens.
These relations were computed from reaction records, so a cited paper may support only one of the underlying steps.

Network:
RFK catalyses a step that precedes the step catalysed by FLAD1 [PMID 3034893, 12623014, 16643857].
riboflavin is consumed under control of RFK.
Each of water, GTP(4-) is used to produce formate [PMID 7663943, 8068008, 10727395].
D-ribulose 5-phosphate is used to produce (2S)-2-hydroxy-3-oxobutyl phosphate, formate.
FLAD1 controls production of FAD [PMID 16643857, 17049878].
RFK controls production of FAD [PMID 21308351].
water reacts with GTP(4-) [PMID 4310599, 7663943, 8068008, 10727395, 11278832, 12234496 and 1 more].

Genes (2): FLAD1, RFK
Small molecules (7): (2S)-2-hydroxy-3-oxobutyl phosphate; D-ribulose 5-phosphate; FAD; GTP(4-); formate; riboflavin; water